Interaction and influence between the immune metabolic and parenchymal cells
Independent and Interactive Roles of Immunity and Metabolism in Aortic Dissection. Siyu Li, et al. Int J Mol Sci. 2023 Nov;24(21). PMC10647240, F1

Schematic diagram of the interaction and influence between the immune metabolic and parenchymal cells. Innate immunity and adaptive immunity continuously interact to produce an immune response that changes the immune microenvironment; meanwhile, the release of inflammatory factors, proteases, etc., results in abnormal metabolism of parenchymal cells. The glycolysis of glucose in VSMCs becomes the main metabolic pathway rather than OXPHOX, known as the Warburg effect. The excessive accumulation of FFAs and SFA in the lipid metabolism process of ECs can result in oxidative stress. Amino acid products of the TCA cycle are reduced in fibroblasts, whereas HCY accounts for major metabolism which can lead to OXPHPX dysfunction. These metabolic abnormalities eventually lead to apoptosis, necrosis and phenotypic transformation of parenchymal cells. In the process of degrading proteins, ROS and superoxide produced will also cause metabolic reprogramming of immune cells, which will cause abnormality and heterogeneity of immune cells so that they perpetuate inflammation and damage of aortic wall. This vicious cycle will eventually accelerate the process of AD. (NETs: neutrophil extracellular traps, ROS: reactive oxygen species, OXPHOX: oxidative phosphorylation, USFA: unsaturated fatty acid, FAs: fatty acid, SFA: saturated fatty acid, FFAs: free fatty acid, TCA: tricarboxylic acid cycle, Hcy: homocysteine, VSMCs: vascular smooth muscle cells, ECs: endothelial cells)
